A KEGG ortholog group

Reactions catalysed
* Benzyl alcohol + 2 Oxidized ferredoxin + H2O <=> Toluene + Oxygen + 2 Reduced ferredoxin + 2 H+ (R02550)
* Toluene + Oxygen + NADPH + H+ <=> 3-Cresol + NADP+ + H2O (R03562)
* Toluene + NADH + H+ + Oxygen <=> 4-Cresol + NAD+ + H2O (R05666)

Pathways
* Toluene degradation (map00623)
* Metabolic pathways (map01100)
* Microbial metabolism in diverse environments (map01120)
* Degradation of aromatic compounds (map01220)

Modules
* Toluene degradation, toluene => benzoate (M00538)

Functional classification
* Enzymes > 1. Oxidoreductases > 1.14  Acting on paired donors, with incorporation or reduction of molecular oxygen > 1.14.13  With NADH or NADPH as one donor, and incorporation of one atom of oxygen into the other donor > 1.14.13.236  toluene 4-monooxygenase

The ortholog described above: toluene monooxygenase system protein A
KEGG ortholog K15760
Symbol: tmoA, tbuA1, touA
EC: 1.14.13.236, 1.14.13.-

References
* Yen KM et al. Cloning and characterization of a Pseudomonas mendocina KR1 gene cluster encoding toluene-4-monooxygenase. J Bacteriol 173:5315-27 (1991) PMID:1885512
* Yen KM and Karl MR. Identification of a new gene, tmoF, in the Pseudomonas mendocina KR1 gene cluster encoding toluene-4-monooxygenase. J Bacteriol 174:7253-61 (1992) PMID:1429451
